Reaction class: C8y-C8y:O1a+*-*+X:C8x+C8x-C8x+C8x
KEGG reaction class RC00492 (atom-type changes at the reaction centre, the different atoms and the matched atoms)

## Substrate-product pairs
* 4-Hydroxybenzoate / 4-Chlorobenzoate
* 4-Fluorobenzoyl-CoA / 4-Hydroxybenzoyl-CoA
* 4-Hydroxybenzoyl-CoA / 4-Chlorobenzoyl-CoA

## Reactions
* 4-Chlorobenzoate + H2O <=> 4-Hydroxybenzoate + Cl- + H+ (R01307)
* 4-Chlorobenzoyl-CoA + H2O <=> 4-Hydroxybenzoyl-CoA + Cl- + H+ (R04101)
* 4-Fluorobenzoyl-CoA + H2O <=> 4-Hydroxybenzoyl-CoA + Hydrofluoric acid (R08118)

## Pathways
* Fluorobenzoate degradation (rn00364)
* Metabolic pathways (rn01100)
* Microbial metabolism in diverse environments (rn01120)

## Orthologs
* 4-chlorobenzoyl-CoA dehalogenase [EC:3.8.1.7] (K14418)
